MNXR200814: reaction in the MetaNetX namespace

Reaction: holo-[ACP] + acetyl-CoA + 5 malonyl-CoA = 5 CO2 + 3,5,7,9,11-pentaoxododecanoyl-[ACP] + 6 CoA
Not balanced or not checked.

The same reaction in each source database:
- Rhea 64488: holo-[ACP] + 5 malonyl-CoA + acetyl-CoA + 5 H(+) = 3,5,7,9,11-pentaoxododecanoyl-[ACP] + 5 CO2 + 6 CoA
